Adam11: innate immunity interactions
Curated in InnateDB. Organism: Mus musculus.

Adam11 interacts with Lgi1 (physical association). enzyme linked immunosorbent assay, brain, PMID 18974846
Adam11 interacts with Lgi4 (physical association). enzyme linked immunosorbent assay, brain, PMID 18974846